MNXR204235: reaction in the MetaNetX namespace

Reaction: Aquacob(III)alamin [side 1] = Aquacob(III)alamin [side 2]
Mass and charge balanced. Transport between compartments.
Compounds:
- Aquacob(III)alamin (MNXM1582074; vmhM:aqcobal), C62H90CoN13O15P, charge 1, SMILES O.[Co+3].[H]/N=C(\O)C[C@H]1[C@H]2N=C(C(C)=C3N=C(C=C4N=C(C(C)=C5N[C@]2(C)[C@@](C)(C/C(O)=N/[H])[C@@H]5CC/C([O-])=N\[H])[C@@](C)(C/C(O)=N\[H])[C@@H]4CC/C([O-])=N\[H])C(C)(C)[C@@H]3CC/C([O-])=N\[H])[C@]1(C)CCC(O)=NC[C@@H](C)OP(=O)(O)O[C@H]1[C@@H](O)[C@@H]([N+]2=CNC3=C2C=C(C)C(C)=C3)O[C@@H]1CO

The same reaction in each source database:
- VMH AQCOBALt: Aquacob(III)alamin [extracellular] => Aquacob(III)alamin [cytosol]
